Main metabolic checkpoint regulatory mechanism of CD8+ T cells in TME
Metabolic Checkpoints in CD8+ T Cells within the Tumor Microenvironment: A Comprehensive Review and Emerging Insights. Jiaqi Ai, et al. Int J Biol Sci. 2026;22(4). PMC12905573, F2

The main metabolic checkpoint regulatory mechanism of CD8+ T cells in TME. At the overall metabolic level, CD8+ effector T (Teff) cells and CD8+ precursor exhausted T (Tpex) cells exhibit more active metabolism and stronger cytotoxicity. Conversely, CD8+ memory T (Tm) cells and CD8+ terminally exhausted T (Ttex) cells demonstrate the opposite. ACADVL: acyl-CoA dehydrogenase very long chain; ACC1: acetyl-CoA carboxylase 1; ACAT1: acetyl coenzyme A acetyltransferase 1; AhR: aryl hydrocarbon receptor; AMPK: AMP-activated protein kinase; AMA: autophagy mediated apoptosis; α-KG: α-ketoglutarate; ATP: adenosine triphosphate; Bdh1: D-β-hydroxybutyrate dehydrogenase; BHB: β-hydroxybutyrate; CCR7: C-C motif chemokine receptor 7; Chol: cholesterol; CTLA4: cytotoxic T-lymphocyte associated protein 4; CXCR5: C-X-C motif chemokine receptor 5; DAPK1: death associated protein kinase 1; DEG: diethyl 2-hydroxyglutarate; Eomes: eomesodermin; ER: endoplasmic reticulum; FABP5: fatty acid binding protein 5; FA: fatty acid; FAO: fatty acid oxidation; FAS: fatty acid synthesis; FasL: Fas ligand; Fibp: fibroblast growth factor 1 intracellular binding protein; Foxo1: forkhead box O1; G6PD: glucose-6-phosphate dehydrogenase; G6PI: glucose-6-phosphate isomerase; GAPDH: glyceraldehyde-3-phosphate dehydrogenase; GLUT1: glucose transporter 1; GSH: glutathione; Gln: glutamine; Havcr2: hepatitis A virus cellular receptor 2; Hcy: homocysteine; HK2: hexokinase 2; IDH2: isocitrate dehydrogenase 2; IPA: indole-3-propionic acid; KLRG1: killer cell lectin-like receptor subfamily G member 1; LAG3: lymphocyte activation gene-3 protein; LA: linoleic acid; LC: lithium carbonate; LCFAs: long-chain fatty acid; LD: lipid droplet; LDHA: lactic dehydrogenase; MCT1: monocarboxylate transporter 1; MDSC: myeloid derived suppressor cells; METRNL: meteorin-like protein; Met: methionine; MR: mitochondrial reprogramming; mTOR: mechanistic target of rapamycin; NADH: nicotinamide adenine dinucleotide hydride; NFAT: nuclear factor of activated T cells‌; OXPHOS: oxidative phosphorylation; Ox-LDL: oxidized low-density lipoprotein; P4HA1: prolyl 4-hydroxylase 1; PCK1: phosphoenolpyruvate carboxy kinase 1; PDHc: pyruvate dehydrogenase complex; Pdcd1: programmed cell death 1; POMHEX: a cell-permeable pivaloyloxymethyl (POM) pro-drug of HEX; PPARδ: peroxisome proliferator activated receptor delta; PPP: pentose phosphate pathway; ROS: reactive oxygen species; SAH: s-adenosyl-L-homocysteine; SAM: s-adenosylmethionine; SCFA: short-chain fatty acid; SDH: succinate dehydrogenase; Sell: selectin L; Sirt2: sirtuin 2; SLC27A1: solute carrier family 27 member 1; SLC7A11: solute carrier family 7 member 11; SLC7A8: solute carrier family 7 member 8; SPD: spermidine; SREBP2: sterol-regulatory element binding protein 2; TAGLN2: transgelin 2; TAGs: triacylglycerol; TAM: tumor associated macrophages; TCA: tricarboxylic acid; Tcf7: transcription factor 7; TCR: T cell receptor; TIGIT: T cell immunoreceptor with Ig and ITIM domains; TIM3: T-cell immunoglobulin and mucin-domain containing-3; TME: tumor microenvironment; Treg: regulatory T cell; VLCFAs: very long chain fatty acids; XBP1: X-box binding protein 1; ∆Ψm: mitochondrial membrane potential

Text mining of the figure suggests these Homo sapiens genes: HK2, GAPDH, FAS, TAM, IL24, MYC, SLC27A1, IFNG, IL2, CD80, CD28, SELL, CCR7, CD27, TCF7, FABP5, XBP1, LAG3, METRN, CTLA4
